Pathway figure: SAFit2 reduces neuroinflammation and ameliorates nerve injury-induced neuropathic pain
Paper: SAFit2 reduces neuroinflammation and ameliorates nerve injury-induced neuropathic pain. Saskia Wedel, et al. J Neuroinflammation. 2022;19:254. PMC9552419, F9
Automatic matches of the figure's words to Homo sapiens gene names (unchecked): CAT, TRPV1, CCL2, CCL3, CCL4, CCL7, CCL11

Caption: Summary scheme of the neuronal and immunological effects of SAFit2. SAFit2 reduced the mechanical hypersensitivity of nerve-injured mice by enhancing the activity of the phosphatase calcineurin which diminishes the open probability of the TRPV1 channel and subsequent the release of the neuropeptide CGRP. On the immunological side SAFit2 reduces the activation of the NF-κB signaling pathway since it reduces the phosphorylation of the inhibitor complex IκBα and the p65 itself. In addition, SAFit2 reduces the infiltration of immune cells into DRGs and spinal cord as well as chemokine and cytokine levels in the respective tissues. In vitro, we also could confirm that SAFit2 reduces the migration of human and murine macrophages. The scheme was created with images from motifolio. SAFit2 selective antagonist of FKBP51 by induced fit 2, TRPV1 transient receptor potential cation channel subfamily V member 1, CGRP Calcitonin gene-related peptide, DRGs dorsal root ganglia, SC spinal cord, IκBα NF-κB inhibitor alpha, IKKβ IκB kinase beta
